Organism: Homo sapiens
Source: miRTarBase
Content: experimentally tested microRNA to target interactions; genes are those of the organism named

Repressed targets with strong evidence (1):
- NOTCH2 (notch receptor 2): Immunoprecipitaion (IP), Luciferase reporter assay, Western blotting (site ugAAGGUACCAAAAAACCs); PMID 34180127

Weak evidence from CLASH, PMID 23622248 (6):
CDK13, DHX40, GAPDH, TRPC5, UROS, ZC3H18

Weak evidence from HITS-CLIP, PMID 19536157 (23):
MIMS1, FCGR2A, PTBP3, MTHFD1L, KIAA1586, FAM20B, POU2F2, HOXD9, LOXL2, MARCHF4, PER2, DSTYK, STK24, CREB5, FZR1, KCNK5, MGAT5, ZFP14, SPOUT1, LSAMP, MMP2, DLC1, SLC7A5

Weak evidence from HITS-CLIP, PMID 23313552 (9):
ADCY9 ADM CRTC3 DCAF16 KITLG SOX12 ZMIZ1 ZNF208 ZNF83

Weak evidence from HITS-CLIP, PMID 23824327 (14):
- DNAJC30 (DnaJ heat shock protein family (Hsp40) member C30)
- CHD4 (chromodomain helicase DNA binding protein 4)
- ZNF557 (zinc finger protein 557)
- CENPM (centromere protein M)
- SNAPC3 (small nuclear RNA activating complex polypeptide 3)
- CHRM2 (cholinergic receptor muscarinic 2)
- KIF1C (kinesin family member 1C)
- UBE4B (ubiquitination factor E4B)
- LRRC15 (leucine rich repeat containing 15)
- GPR155 (G protein-coupled receptor 155)
- SLC35B3 (solute carrier family 35 member B3)
- COLEC12 (collectin subfamily member 12)
- CORO2A (coronin 2A)
- PAX1 (paired box 1)

Weak evidence from HITS-CLIP, PMID 27418678 (5):
SH3BP2 HMBOX1 SEPTIN6 LRATD1 PIK3C3

Weak evidence from HITS-CLIP, PMID 28735896 (1):
ZNF248

Weak evidence from PAR-CLIP, PMID 20371350 (19):
- TBC1D4 (TBC1 domain family member 4)
- TCERG1 (transcription elongation regulator 1)
- SLC7A2 (solute carrier family 7 member 2)
- LIMA1 (LIM domain and actin binding 1)
- C11orf24 (chromosome 11 open reading frame 24)
- ZNF415 (zinc finger protein 415)
- NACC2 (NACC family member 2)
- CDV3 (CDV3 homolog)
- ZNF195 (zinc finger protein 195)
- ALKBH5 (alkB homolog 5, RNA demethylase)
- TRIM38 (tripartite motif containing 38)
- RAPGEF2 (Rap guanine nucleotide exchange factor 2)
- SDE2 (spliceosome associated SDE2)
- POGK (pogo transposable element derived with KRAB domain)
- ZNF117 (zinc finger protein 117)
- PBX2P1 (PBX homeobox 2 pseudogene 1)
- BUB3 (BUB3 mitotic checkpoint protein)
- CERS2 (ceramide synthase 2)
- TPM3 (tropomyosin 3)

Weak evidence from PAR-CLIP, PMID 21572407 (6):
DDAH1, RAP2C, RECK, SERTAD3, SLX4, TVP23C

Weak evidence from PAR-CLIP, PMID 22012620 (4):
ARL8B KCTD10 PSPC1 RPS27

Weak evidence from PAR-CLIP, PMID 22100165 (1):
- GPR107 (G protein-coupled receptor 107)

Weak evidence from PAR-CLIP, PMID 22291592 (2):
BBX, METTL8

Weak evidence from PAR-CLIP, PMID 23446348 (8):
- CREBZF (CREB/ATF bZIP transcription factor)
- H2AC11 (H2A clustered histone 11)
- H2AC8 (H2A clustered histone 8)
- H3C7 (H3 clustered histone 7)
- IRF2BP2 (interferon regulatory factor 2 binding protein 2)
- PSMB9 (proteasome 20S subunit beta 9)
- SRSF2 (serine and arginine rich splicing factor 2)
- ZNF507 (zinc finger protein 507)

Weak evidence from PAR-CLIP, PMID 23592263 (12):
- DYNLL1 (dynein light chain LC8-type 1)
- H2AC12 (H2A clustered histone 12)
- INSIG1 (insulin induced gene 1)
- POM121C (POM121 transmembrane nucleoporin C)
- RGL2 (ral guanine nucleotide dissociation stimulator like 2)
- SFT2D2 (SFT2 domain containing 2)
- SFXN1 (sideroflexin 1)
- SORCS2 (sortilin related VPS10 domain containing receptor 2)
- STX16 (syntaxin 16)
- TMED7 (transmembrane p24 trafficking protein 7)
- UBE4A (ubiquitination factor E4A)
- ZBTB35 (zinc finger and BTB domain containing 35)

Weak evidence from PAR-CLIP, PMID 26701625 (7):
- FMC1-LUC7L2 (FMC1-LUC7L2 readthrough)
- GANAB (glucosidase II alpha subunit)
- LMNB2 (lamin B2)
- LUC7L2 (LUC7 like 2, pre-mRNA splicing factor)
- ONECUT3 (one cut homeobox 3)
- PLEKHM1 (pleckstrin homology and RUN domain containing M1)
- ZBTB46 (zinc finger and BTB domain containing 46)

Weak evidence from PAR-CLIP, PMID 27292025 (2):
AMD1, RPA1

microRNA: hsa-miR-29b-2-5p
